Reaction: 6-chloro-D-tryptophan + FAD + 2 H2O = FADH2 + D-tryptophan + 3 H(+) + O2 + chloride
Mass and charge balanced.
Compounds:
- 6-chloro-D-tryptophan (MNXM1100423; chebi:140509), C11H11ClN2O2, charge 0, SMILES [NH3+][C@H](CC1=CNC2=C1C=CC(Cl)=C2)C(=O)[O-]
- FAD (MNXM1364149; chebi:57692), C27H33N9O15P2, charge 0, SMILES CC1=CC2=C(C=C1C)N(C[C@H](O)[C@H](O)[C@H](O)COP(=O)(O)OP(=O)(O)OC[C@H]1O[C@@H](N3C=NC4=C3N=CN=C4N)[C@H](O)[C@@H]1O)C1=NC(=O)NC(=O)C1=N2
- H2O (WATER; mnx:WATER), H2O, charge 0, SMILES [H]O[H]
- FADH2 (MNXM1105762; chebi:58307), C27H33N9O15P2, charge -2, SMILES CC1=CC2=C(C=C1C)N(C[C@H](O)[C@H](O)[C@H](O)COP(=O)([O-])OP(=O)([O-])OC[C@H]1O[C@@H](N3C=NC4=C3N=CN=C4N)[C@H](O)[C@@H]1O)C1=C(N2)C(=O)NC(=O)N1
- D-tryptophan (MNXM1373; chebi:57719), C11H12N2O2, charge 0, SMILES [NH3+][C@H](CC1=CNC2=C1C=CC=C2)C(=O)[O-]
- H(+) (MNXM1; mnx:PROTON), H, charge 1, SMILES [H+]
- O2 (MNXM735438; chebi:15379), O2, charge 0, SMILES O=O
- chloride (MNXM735978; chebi:17996), Cl, charge -1, SMILES [Cl-]

The same reaction in each source database:
- KEGG: D-Tryptophan + FADH2 + Cl- + Oxygen + H+ <=> 6-Chloro-D-tryptophan + FAD + 2 H2O
- MetaCyc: D-tryptophan + dioxygen + chloride + FADH2 => 6-chloro-D-tryptophan + FAD + 2 H2O
- Rhea: D-tryptophan + FADH2 + chloride + O2 = 6-chloro-D-tryptophan + FAD + 2 H2O
- ModelSEED: O2 + H+ + Cl- + D-Tryptophan + FADH2 = 2 H2O + FAD + 6-chloro-D-tryptophan

Names: D-tryptophan:FADH2 oxidoreductase (6-halogenating); tryptophan 6-halogenase
EC numbers: 1.14.19.59 (tryptophan 6-halogenase)
Source identifiers: KEGG R12033, MetaCyc RXN-19634, Rhea 56528, ModelSEED rxn42532
MetaNetX MNXR192458
